4-methyl-2,4-bis(4-hydroxyphenyl)pent-1-ene
Mus musculus, Comparative Toxicogenomics Database, MeSH C504750

4-methyl-2,4-bis(4-hydroxyphenyl)pent-1-ene results in increased cleavage of protein:
- Atf6, Casp3, Casp7, Casp9, Parp1 (PMID 33771661)

4-methyl-2,4-bis(4-hydroxyphenyl)pent-1-ene results in increased expression of protein:
- Atf4, Bax, Ddit3, Hspa5 (PMID 33771661)

4-methyl-2,4-bis(4-hydroxyphenyl)pent-1-ene results in increased phosphorylation of protein:
- Eif2ak3, Ern1, Mapk1, Mapk3 (PMID 33771661)

4-methyl-2,4-bis(4-hydroxyphenyl)pent-1-ene results in increased expression of mRNA:
- Casp12, Ddit3, Hspa5 (PMID 33771661)

4-methyl-2,4-bis(4-hydroxyphenyl)pent-1-ene affects the localization of protein:
- Aifm1 (PMID 33771661)

4-methyl-2,4-bis(4-hydroxyphenyl)pent-1-ene results in decreased phosphorylation of protein:
- Akt1 (PMID 33771661)

4-methyl-2,4-bis(4-hydroxyphenyl)pent-1-ene results in decreased expression of protein:
- Casp12 (PMID 33771661)

4-methyl-2,4-bis(4-hydroxyphenyl)pent-1-ene results in increased expression of protein alternative form:
- Xbp1 (PMID 33771661)

4-methyl-2,4-bis(4-hydroxyphenyl)pent-1-ene results in increased splicing of mRNA:
- Xbp1 (PMID 33771661)

Interactions in context:
- 2-(2-amino-3-methoxyphenyl)-4H-1-benzopyran-4-one inhibits the reaction [4-methyl-2,4-bis(4-hydroxyphenyl)pent-1-ene results in decreased phosphorylation of AKT1 protein] (PMID 33771661)
- AKT1 protein modified form inhibits the reaction [4-methyl-2,4-bis(4-hydroxyphenyl)pent-1-ene results in decreased expression of CASP12 protein] (PMID 33771661)
- AKT1 protein modified form inhibits the reaction [4-methyl-2,4-bis(4-hydroxyphenyl)pent-1-ene results in increased cleavage of CASP3 protein] (PMID 33771661)
- AKT1 protein modified form inhibits the reaction [4-methyl-2,4-bis(4-hydroxyphenyl)pent-1-ene results in increased cleavage of CASP7 protein] (PMID 33771661)
- AKT1 protein modified form inhibits the reaction [4-methyl-2,4-bis(4-hydroxyphenyl)pent-1-ene results in increased expression of BAX protein] (PMID 33771661)
- AKT1 protein modified form inhibits the reaction [4-methyl-2,4-bis(4-hydroxyphenyl)pent-1-ene results in increased expression of DDIT3 protein] (PMID 33771661)
- AKT1 protein modified form inhibits the reaction [4-methyl-2,4-bis(4-hydroxyphenyl)pent-1-ene results in increased expression of HSPA5 protein] (PMID 33771661)
- AKT1 protein modified form inhibits the reaction [4-methyl-2,4-bis(4-hydroxyphenyl)pent-1-ene results in increased expression of XBP1 protein alternative form] (PMID 33771661)
- 2-(2-amino-3-methoxyphenyl)-4H-1-benzopyran-4-one inhibits the reaction [4-phenylbutyric acid inhibits the reaction [4-methyl-2,4-bis(4-hydroxyphenyl)pent-1-ene results in increased expression of BAX protein]] (PMID 33771661)
- 2-(2-amino-3-methoxyphenyl)-4H-1-benzopyran-4-one inhibits the reaction [4-phenylbutyric acid inhibits the reaction [4-methyl-2,4-bis(4-hydroxyphenyl)pent-1-ene results in decreased expression of CASP12 protein]] (PMID 33771661)
- DDIT3 protein affects the reaction [4-methyl-2,4-bis(4-hydroxyphenyl)pent-1-ene results in decreased expression of CASP12 protein] (PMID 33771661)
- HSPA5 protein affects the reaction [4-methyl-2,4-bis(4-hydroxyphenyl)pent-1-ene results in decreased expression of CASP12 protein] (PMID 33771661)
- XBP1 protein alternative form affects the reaction [4-methyl-2,4-bis(4-hydroxyphenyl)pent-1-ene results in decreased expression of CASP12 protein] (PMID 33771661)
- 2-(2-amino-3-methoxyphenyl)-4H-1-benzopyran-4-one inhibits the reaction [4-phenylbutyric acid inhibits the reaction [4-methyl-2,4-bis(4-hydroxyphenyl)pent-1-ene results in increased cleavage of CASP3 protein]] (PMID 33771661)
- 4-phenylbutyric acid inhibits the reaction [4-methyl-2,4-bis(4-hydroxyphenyl)pent-1-ene results in increased cleavage of CASP3 protein] (PMID 33771661)
- DDIT3 protein affects the reaction [4-methyl-2,4-bis(4-hydroxyphenyl)pent-1-ene results in increased cleavage of CASP3 protein] (PMID 33771661)
- HSPA5 protein affects the reaction [4-methyl-2,4-bis(4-hydroxyphenyl)pent-1-ene results in increased cleavage of CASP3 protein] (PMID 33771661)
- XBP1 protein alternative form affects the reaction [4-methyl-2,4-bis(4-hydroxyphenyl)pent-1-ene results in increased cleavage of CASP3 protein] (PMID 33771661)
- 2-(2-amino-3-methoxyphenyl)-4H-1-benzopyran-4-one inhibits the reaction [4-phenylbutyric acid inhibits the reaction [4-methyl-2,4-bis(4-hydroxyphenyl)pent-1-ene results in increased cleavage of CASP7 protein]] (PMID 33771661)
- 4-phenylbutyric acid inhibits the reaction [4-methyl-2,4-bis(4-hydroxyphenyl)pent-1-ene results in increased cleavage of CASP7 protein] (PMID 33771661)
- DDIT3 protein affects the reaction [4-methyl-2,4-bis(4-hydroxyphenyl)pent-1-ene results in increased cleavage of CASP7 protein] (PMID 33771661)
- HSPA5 protein affects the reaction [4-methyl-2,4-bis(4-hydroxyphenyl)pent-1-ene results in increased cleavage of CASP7 protein] (PMID 33771661)
- XBP1 protein alternative form affects the reaction [4-methyl-2,4-bis(4-hydroxyphenyl)pent-1-ene results in increased cleavage of CASP7 protein] (PMID 33771661)
- 4-phenylbutyric acid inhibits the reaction [4-methyl-2,4-bis(4-hydroxyphenyl)pent-1-ene results in increased expression of DDIT3 protein] (PMID 33771661)
- 2-(2-amino-3-methoxyphenyl)-4H-1-benzopyran-4-one inhibits the reaction [4-phenylbutyric acid inhibits the reaction [4-methyl-2,4-bis(4-hydroxyphenyl)pent-1-ene results in increased expression of HSPA5 protein]] (PMID 33771661)
- 4-phenylbutyric acid inhibits the reaction [4-methyl-2,4-bis(4-hydroxyphenyl)pent-1-ene results in increased expression of HSPA5 protein] (PMID 33771661)
- 2-(2-amino-3-methoxyphenyl)-4H-1-benzopyran-4-one inhibits the reaction [4-methyl-2,4-bis(4-hydroxyphenyl)pent-1-ene results in increased phosphorylation of MAPK1 protein] (PMID 33771661)
- 2-(2-amino-3-methoxyphenyl)-4H-1-benzopyran-4-one inhibits the reaction [4-methyl-2,4-bis(4-hydroxyphenyl)pent-1-ene results in increased phosphorylation of MAPK3 protein] (PMID 33771661)
- 2-(2-amino-3-methoxyphenyl)-4H-1-benzopyran-4-one inhibits the reaction [4-phenylbutyric acid inhibits the reaction [4-methyl-2,4-bis(4-hydroxyphenyl)pent-1-ene results in increased expression of XBP1 protein alternative form]] (PMID 33771661)
- 4-phenylbutyric acid inhibits the reaction [4-methyl-2,4-bis(4-hydroxyphenyl)pent-1-ene results in increased expression of XBP1 protein alternative form] (PMID 33771661)

Effects on cell and tissue processes:
- 2-(2-amino-3-methoxyphenyl)-4H-1-benzopyran-4-one inhibits the reaction [4-methyl-2,4-bis(4-hydroxyphenyl)pent-1-ene results in increased apoptotic process], in Neurons, Cell Line, Tumor (PMID 33771661)
- 4-methyl-2,4-bis(4-hydroxyphenyl)pent-1-ene results in increased apoptotic process, in Neurons, Cell Line, Tumor (PMID 33771661)
- 4-methyl-2,4-bis(4-hydroxyphenyl)pent-1-ene results in decreased cellular metabolic process, in Neurons, Cell Line, Tumor (PMID 33771661)
- 2-(2-amino-3-methoxyphenyl)-4H-1-benzopyran-4-one inhibits the reaction [4-methyl-2,4-bis(4-hydroxyphenyl)pent-1-ene affects regulation of mitochondrial membrane potential], in Neurons, Cell Line, Tumor, Mitochondria (PMID 33771661)
- 4-methyl-2,4-bis(4-hydroxyphenyl)pent-1-ene affects regulation of mitochondrial membrane potential, in Neurons, Cell Line, Tumor, Mitochondria (PMID 33771661)
- AKT1 protein modified form inhibits the reaction [4-methyl-2,4-bis(4-hydroxyphenyl)pent-1-ene affects regulation of mitochondrial membrane potential], in Neurons, Cell Line, Tumor, Mitochondria (PMID 33771661)
- 4-methyl-2,4-bis(4-hydroxyphenyl)pent-1-ene results in increased release of cytochrome c from mitochondria, in Neurons, Cell Line, Tumor, Mitochondria (PMID 33771661)
